Pathway figure: Partial picture of) the SREBP regulatory network
Paper: The Hippo pathway, p53 and cholesterol. Yael Aylon, et al. Cell Cycle. 2016;15(17):2248-2255. PMC5004696, F3

Caption: A partial picture of) the SREBP regulatory network. The LATS2-WTp53 axis (A) inhibits processing of P-SREBP (B) and transcription of SREBP mRNA (C). Mutant p53 (mutp53) binds N-SREBP and augments its transcriptional activity (D). YAP/2AZ are dependent on the mevalonate pathway for their activity (E). AMPK inhibits processing of P-SREBP (F). RNF20 ubiquitinates SREBP and drives its degradation (G).
